4 reactions in ModelSEED biochemistry, ordered through shared intermediates.

1. unnamed reaction (rxn47642): NADH + H+ => NAD + Quinate. EC 1.1.1.24
2. L-quinate:NAD+ 3-oxidoreductase (rxn01363): NAD + Quinate <=> NADH + H+ + 5-Dehydroquinate. EC 1.1.1.24, 1.1.1.282; dG'0 3.3 +/- 0.0 kcal/mol (openTECR)
3. 3-Dehydroquinate hydro-lyase (rxn02213): 5-Dehydroquinate <=> H2O + 3-Dehydroshikimate. EC 4.2.1.10; dG'0 -1.3 +/- 0.5 kcal/mol (openTECR)
4. 3-dehydroshikimate hydro-lyase (rxn01188): 3-Dehydroshikimate => H2O + Protocatechuate. EC 4.2.1.118

These steps belong to the MetaCyc pathway quinate degradation II.
Classes: Quinate Degradation; Aromatic Compound Degradation; Degradation/Utilization/Assimilation